Organism: Pseudomonas syringae pv. syringae (strain B728a)

Sub-pathway: dUMP from dCTP (dUTP route)
Step 1 of 2: dCTP deaminase, gene dcd (Psyr_3883), UniProt Q4ZPK9, EC 3.5.4.13
  dCTP + H2O + H(+) = dUTP + NH4(+) [RHEA:22680]
  Evidence for the pathway: by sequence model
Step 2 of 2: Deoxyuridine 5'-triphosphate nucleotidohydrolase, gene dut (Psyr_0220), UniProt Q4ZZX9, EC 3.6.1.23
  dUTP + H2O = dUMP + diphosphate + H(+) [RHEA:10248]
  Cofactors: Mg(2+)
  Evidence for the pathway: by sequence model

Pathway: dUMP biosynthesis (pyrimidine metabolism) in Pseudomonas syringae pv. syringae (strain B728a).
